MNXR131696: exo-alpha-sialidase

Reaction: N-acetyl-alpha-neuraminosyl-(2->3)-beta-D-galactosyl-(1->4)-D-glucose (MNXM1135181) + N-acetyllactosamine (MNXM729847) = Sialyl-N-acetyllactosamine (MNXM169108) + beta-lactose (MNXM734837)
Not balanced or not checked.
Compounds:
- N-acetyl-alpha-neuraminosyl-(2->3)-beta-D-galactosyl-(1->4)-D-glucose (MNXM1135181; chebi:156068), C23H38NO19, charge -1, SMILES CC(=O)N[C@H]1[C@H]([C@H](O)[C@H](O)CO)O[C@@](O[C@H]2[C@@H](O)[C@@H](CO)O[C@@H](O[C@H]3[C@H](O)[C@@H](O)C(O)O[C@@H]3CO)[C@@H]2O)(C(=O)[O-])C[C@@H]1O
- N-acetyllactosamine (MNXM729847; chebi:16153), C14H25NO11, charge 0, SMILES CC(=O)N[C@@H]1[C@@H](O)[C@H](O[C@@H]2O[C@H](CO)[C@H](O)[C@H](O)[C@H]2O)[C@@H](CO)O[C@H]1O
- Sialyl-N-acetyllactosamine (MNXM169108; sabiorkM:28300)
- beta-lactose (MNXM734837; chebi:36218), C12H22O11, charge 0, SMILES OC[C@H]1O[C@@H](O[C@H]2[C@H](O)[C@@H](O)[C@H](O)O[C@@H]2CO)[C@H](O)[C@@H](O)[C@H]1O
EC numbers: 3.2.1.18 (exo-alpha-sialidase)

The same reaction in each source database:
- SABIO-RK 13032: N-Acetyllactosamine + 3'-Sialyllactose = Lactose + Sialyl-N-acetyllactosamine
